Organism: Saccharomyces cerevisiae S288C
EC: 6.3.3.3

Reactions catalysed
Diaminopimelic acid + Adenosine triphosphate + Carbon dioxide => Adenosine diphosphate + Phosphate + 3 Hydrogen Ion + Dethiobiotin

Enzyme or complex: dethiobiotin synthetase (BIO4, UniProt P53630)